# Calpains
Organism: Homo sapiens
Source: HGNC, mainclass

Members (15):
1. ADGB, CAPN1, CAPN10, CAPN11, CAPN12, CAPN13, CAPN14, CAPN15, CAPN2, CAPN3, CAPN5, CAPN6, CAPN7, CAPN8, CAPN9